empagliflozin
Rattus norvegicus, Comparative Toxicogenomics Database, MeSH C570240

Interactions in context:
- empagliflozin inhibits the reaction [Doxorubicin results in increased expression of BAX protein] (PMID 39426736)
- empagliflozin inhibits the reaction [Doxorubicin results in decreased expression of BCL2 protein] (PMID 39426736)
- empagliflozin inhibits the reaction [Doxorubicin results in increased expression of BCL2L11 mRNA] (PMID 39426736)
- empagliflozin inhibits the reaction [Rotenone results in decreased expression of BECN1 protein] (PMID 35654124)
- empagliflozin inhibits the reaction [Doxorubicin results in increased cleavage of CASP1 protein] (PMID 39426736)
- empagliflozin inhibits the reaction [Sorafenib results in increased cleavage of CASP3 protein] (PMID 38884142)
- empagliflozin inhibits the reaction [Rotenone results in decreased activity of CAT protein] (PMID 35654124)
- empagliflozin inhibits the reaction [Rotenone results in increased expression of DDIT3 mRNA] (PMID 35654124)
- empagliflozin inhibits the reaction [Rotenone results in increased phosphorylation of EIF2AK3 protein] (PMID 35654124)
- empagliflozin inhibits the reaction [Rotenone results in decreased expression of ELF2 mRNA] (PMID 35654124)
- empagliflozin inhibits the reaction [Doxorubicin results in increased phosphorylation of FOXO1 protein] (PMID 39426736)
- empagliflozin inhibits the reaction [Sorafenib results in decreased expression of GPX4 protein] (PMID 38884142)
- empagliflozin inhibits the reaction [Sorafenib results in increased secretion of HMGB1 protein] (PMID 38884142)
- empagliflozin inhibits the reaction [Rotenone results in increased expression of HSPA5 protein] (PMID 35654124)
- empagliflozin inhibits the reaction [Doxorubicin results in increased expression of IL18 protein] (PMID 39426736)
- empagliflozin inhibits the reaction [Doxorubicin results in increased expression of IL1B protein] (PMID 39426736)
- empagliflozin inhibits the reaction [Rotenone results in increased expression of IL1B protein] (PMID 35654124)
- empagliflozin inhibits the reaction [Sorafenib results in increased secretion of IL1B protein] (PMID 38884142)
- empagliflozin inhibits the reaction [Sorafenib results in increased secretion of IL6 protein] (PMID 38884142)
- empagliflozin inhibits the reaction [Rotenone results in increased expression of MIR211 mRNA] (PMID 35654124)
- empagliflozin inhibits the reaction [Doxorubicin results in increased expression of MIR34A mRNA] (PMID 39426736)
- empagliflozin inhibits the reaction [Doxorubicin results in increased expression of NLRP3 protein] (PMID 39426736)
- empagliflozin inhibits the reaction [Doxorubicin results in increased expression of PARP1 protein] (PMID 39426736)
- empagliflozin inhibits the reaction [Doxorubicin results in increased phosphorylation of RELA protein] (PMID 39426736)
- empagliflozin inhibits the reaction [Sorafenib results in increased phosphorylation of RELA protein] (PMID 38884142)
- empagliflozin inhibits the reaction [Doxorubicin results in decreased expression of SIRT1 protein] (PMID 39426736)
- empagliflozin inhibits the reaction [Sorafenib results in decreased expression of SLC7A11 protein] (PMID 38884142)
- empagliflozin inhibits the reaction [Rotenone results in increased expression of SNCA protein] (PMID 35654124)
- empagliflozin inhibits the reaction [Sorafenib results in increased secretion of TNF protein] (PMID 38884142)
- empagliflozin inhibits the reaction [Doxorubicin results in increased expression of TRIM63 protein] (PMID 39426736)

Effects on cell and tissue processes:
- empagliflozin inhibits the reaction [[Rotenone results in increased astrocyte activation] which results in increased abundance of GFAP protein], in Pars Compacta (PMID 35654124)
- empagliflozin inhibits the reaction [Sorafenib results in decreased cellular metabolic process], in Myocytes, Cardiac, Cell Line, Transformed (PMID 38884142)
- empagliflozin inhibits the reaction [Doxorubicin results in decreased cognition] (PMID 39426736)
- empagliflozin inhibits the reaction [Rotenone affects exploration behavior] (PMID 35654124)
- empagliflozin inhibits the reaction [[Doxorubicin affects glutathione metabolic process] which results in decreased abundance of Glutathione], in Hippocampus (PMID 39426736)
- empagliflozin inhibits the reaction [Rotenone affects grooming behavior] (PMID 35654124)
- empagliflozin inhibits the reaction [[Doxorubicin results in increased lipid oxidation] which results in increased abundance of Malondialdehyde], in Hippocampus (PMID 39426736)
- empagliflozin inhibits the reaction [Doxorubicin results in decreased locomotion involved in locomotory behavior] (PMID 39426736)
- empagliflozin inhibits the reaction [Rotenone affects neuromuscular process] (PMID 35654124)
- empagliflozin inhibits the reaction [[Rotenone results in increased reactive gliosis] which results in increased abundance of AIF1 protein], in Pars Compacta (PMID 35654124)
